Creatine in the promotion of cancer malignancy
It Is Not Just About Storing Energy: The Multifaceted Role of Creatine Metabolism on Cancer Biology and Immunology. Yuheng Geng, et al. Int J Mol Sci. 2024 Dec;25(24). PMC11678534, F2

The role of creatine in the promotion of cancer malignancy. Creatine promotes various cancers through different mechanisms. These pathways include ROS manipulation, ATP supplementation, and signaling pathway activation. In HeLa cells, CKMT helps stabilize ATP levels and charges inside mitochondria, restricts ROS production, and stabilizes PT pores to prevent apoptosis [53]. Stabilizing CKMT through phosphorylation prevents its degradation and supports breast cancer growth [52]. Creatine’s ability to activate pathways such as MPS1, AKT, and MAPK supports lung, breast, and gastric cancer growth and migration [43,48,54]. The original energy-storing and boosting process also plays a key role in supporting the growth of cancers such as liver cancer and colon cancer [42,55]. In the context of pancreatic cancer, Tian et al. demonstrated that CARD9 deficiency enhances pancreatic cancer growth by impairing dendritic cell maturation through SLC6A8-mediated creatine transport. This finding suggests that targeting creatine transport and immune modulation could offer new therapeutic strategies for improving immune responses and limiting tumor growth in pancreatic cancer [56]

Automatic matches of the figure's words to Homo sapiens gene names (unchecked): SLC6A8, BAX, JUN, GAMT, HK2, CKB, SMAD2, SMAD3
